Automatic matches of the figure's words to Homo sapiens gene names (unchecked): TLR4, BAX, CGAS, NLRP3, AIM2, TLR9, MYD88, RIPK3, TBK1, IRF3

Caption: Dysfunctional mitochondrial fragments in the NVU.Stimulation derived from plasma membrane NOX, cytoplasmic XO, and mitochondrial ROS triggers the opening of the mPTP, leading to the release of mitochondrial contents, mitochondrial fragmentation, and even cell death. Neuronal mtDNA activates the cGAS-STING pathway within neurons, inducing ER stress and triggering panoptosis, while simultaneously promoting mitophagy. Neuron-derived dysfunctional mitochondrial fragments, including mtDNA, ox-mtDNA, ATP, and CL, synergize with astrocyte-derived ATP to activate microglial PRRs: cGAS-STING axis, NLRP3/AIM2 inflammasomes, and TLRs. Activation of these PRRs induces microglia polarization toward the pro-inflammatory microglial phenotype, characterized by upregulation of IL-1β and TNF-α. Affected microglia generate mtROS and oxidize mtDNA to form ox-mtDNA. Both mtROS and ox-mtDNA directly activate the NLRP3 inflammasome. Furthermore, mitochondrial fragments released by microglia promote the transformation of astrocytes into the neurotoxic A1 phenotype. A1 astrocytes and M1 microglia cooperatively exacerbate neuroinflammation by releasing pro-inflammatory mediators such as IL-6, thereby intensifying neuronal apoptosis and BBB disruption.NVU, Neurovascular unit; mtDNA, Mitochondrial DNA; cGAS-STING, Cyclic GMP-AMP synthase–stimulator of interferon genes; ER, Endoplasmic reticulum; ox-mtDNA, Oxidized mitochondrial DNA; ATP, Adenosine triphosphate; CL, Cardiolipin; PRRs, Pattern recognition receptors; NLRP3, NLR family pyrin domain containing 3; AIM2, Absent in melanoma 2; TLRs, Toll-like receptors; IL-1β, Interleukin-1 beta; TNF-α, Tumor necrosis factor-alpha; Cyt c, Cytochrome c; IL-6, Interleukin-6; BBB, Blood-brain barrier; NOX, NADPH oxidase; XO, xanthine oxidase
Paper: Role of mitochondria transmission in ischemic stroke: Friend or foe?. Lan Yang, et al. Redox Biol. 2025 Nov;87(NA). PMC12492026, F2
Pathway figure: Dysfunctional mitochondrial fragments in the NVU
